Organism: Bos taurus
Type: enzyme
General function: Involved in heme binding
Specific function: Hemoglobin epsilon chain is a beta-type chain found in early embryos.

Associated metabolites
Iron; Oxygen; Heme

Protein: Hemoglobin subunit epsilon-4 (gene HBE4, UniProt P06643, BMDBP01513)